MNXR198004: R08420

Reaction: sparteine = Cytisine
Not balanced or not checked.
Compounds:
- sparteine (MNXM1108467; chebi:28827), C15H26N2, charge 0, SMILES C1CCN2C[C@@H]3C[C@@H](CN4CCCC[C@@H]34)[C@H]2C1
- Cytisine (MNXM1364353; seedM:cpd07649), C11H15N2O, charge 1, SMILES O=C1C=CC=C2[C@@H]3C[NH2+]C[C@H](C3)CN12

The same reaction in each source database:
- ModelSEED rxn12070 (R08420): Sparteine = Cytisine
